Complex: Kcnd1-Dpp10 complex
Organism: Rattus norvegicus
Source: CORUM 5.0

Subunits:
Dpp10
Kcnd1